Kinetic measurements of one enzymatic reaction (part 1 of 2)
Acrididae: dihydrolipoyl dehydrogenase (EC 1.2.4.2 2.3.1.61 1.8.1.4). Source: A comparative study of the regulation of Ca2+ of the activities of the 2-oxoglutarate dehydrogenase complex and NAD+-isocitrate dehydrogenase from a variety of sources (PMID 7032511).
  - forward direction; tissue flight muscle; rate law Michaelis-Menten; pH 7, 30 °C; Vmax 4.433e-06 ± 1.833e-07 mol s^-1 g^-1, Hill coefficient(2-Oxoglutarate) 1, Km(2-Oxoglutarate) 0.000326 ± 1.7e-05 M
  - forward direction; tissue flight muscle; activated by Ca2+; rate law Michaelis-Menten; pH 7, 30 °C; Hill coefficient(2-Oxoglutarate) 1, concentration(Ca2+) 3e-05 M, Km(2-Oxoglutarate) 0.000184 ± 1e-05 M
  - forward direction; tissue heart; activated by Ca2+; rate law Activation; pH 7, 30 °C; Activation constant(Ca2+) 1.65e-06 ± 4.1e-07 M
Azotobacter vinelandii: dihydrolipoyl dehydrogenase (EC 1.2.4.2 2.3.1.61 1.8.1.4), sucA (P20707), sucB (P20708), P18925, P18925. Source: Kinetic properties of the 2-oxoglutarate dehydrogenase complex from Azotobacter vinelandii. Evidence for the formation of a precatalytic complex with 2-oxoglutarate (PMID 10848975).
  - forward direction; pH 7, 25 °C; concentration(NAD+) 0.0025 M, Vmax 0.00015 ± 5e-05 mol s^-1 g^-1, Km(2-Oxoglutarate) 0.00015 ± 4e-05 M, concentration(2-Oxoglutarate) 0.002 M, concentration(Coenzyme A) 5e-05 M, Km(NAD+) 0.00017 ± 1e-05 M, Km(Coenzyme A) 1.4e-05 M, concentration(unknown compound) 0.002 to 0.02 mg/ml
  - forward direction; inhibited by Glyoxylate; concentration(2-Oxoglutarate) 2e-05 M, concentration(Enzyme) 0.002 to 0.02 mg/ml, IC50(Glyoxylate) 0.016 M, concentration(NAD+) 0.0025 M, concentration(Coenzyme A) 5e-05 M
  - forward direction; inhibited by Glutarate; concentration(2-Oxoglutarate) 2e-05 M, concentration(Enzyme) 0.002 to 0.02 mg/ml, concentration(NAD+) 0.0025 M, IC50(Glutarate) 0.0035 M, concentration(Coenzyme A) 5e-05 M
  - forward direction; inhibited by Oxomalonate; concentration(Coenzyme A) 5e-05 M, IC50(Oxomalonate) 0.007 M, concentration(2-Oxoglutarate) 0.0002 M, concentration(NAD+) 0.0025 M, concentration(Enzyme) 0.002 to 0.02 mg/ml
  - forward direction; inhibited by Glyoxylate; concentration(Coenzyme A) 5e-05 M, IC50(Glyoxylate) 0.016 M, concentration(2-Oxoglutarate) 0.0002 M, concentration(Enzyme) 0.002 to 0.02 mg/ml, concentration(NAD+) 0.0025 M
  - forward direction; inhibited by 3-Oxoglutarate; concentration(Enzyme) 0.002 to 0.02 mg/ml, concentration(NAD+) 0.0025 M, concentration(Coenzyme A) 5e-05 M, concentration(2-Oxoglutarate) 0.0002 M, IC50(3-Oxoglutarate) 0.0017 M
  - forward direction; inhibited by Pyridine 2,5-dicarboxylate; IC50(Pyridine 2,5-dicarboxylate) 0.009 M, concentration(NAD+) 0.0025 M, concentration(Enzyme) 0.002 to 0.02 mg/ml, concentration(Coenzyme A) 5e-05 M, concentration(2-Oxoglutarate) 0.0002 M
  - forward direction; inhibited by Fumarate; concentration(2-Oxoglutarate) 0.0002 M, concentration(Coenzyme A) 5e-05 M, concentration(NAD+) 0.0025 M, IC50(Fumarate) 0.047 M, concentration(Enzyme) 0.002 to 0.02 mg/ml
Azotobacter vinelandii: dihydrolipoyl dehydrogenase (EC 1.2.4.2 2.3.1.61 1.8.1.4), sucA (P20707), sucB (P20708), P18925, sucA (P20707). Source: Kinetic properties of the 2-oxoglutarate dehydrogenase complex from Azotobacter vinelandii. Evidence for the formation of a precatalytic complex with 2-oxoglutarate (PMID 10848975).
  - forward direction; inhibited by Oxaloacetate; concentration(Coenzyme A) 5e-05 M, concentration(2-Oxoglutarate) 2e-05 M, concentration(Enzyme) 0.002 to 0.02 mg/ml, IC50(Oxaloacetate) 0.00045 M, concentration(NAD+) 0.0025 M
  - forward direction; inhibited by Oxomalonate; concentration(NAD+) 0.0025 M, concentration(Enzyme) 0.002 to 0.02 mg/ml, concentration(Coenzyme A) 5e-05 M, concentration(2-Oxoglutarate) 2e-05 M, IC50(Oxomalonate) 0.003 M
  - forward direction; inhibited by 3-Oxoglutarate; concentration(NAD+) 0.0025 M, concentration(Enzyme) 0.002 to 0.02 mg/ml, concentration(Coenzyme A) 5e-05 M, IC50(3-Oxoglutarate) 0.0017 M, concentration(2-Oxoglutarate) 2e-05 M
  - forward direction; inhibited by Pyridine 2,5-dicarboxylate; concentration(Enzyme) 0.002 to 0.02 mg/ml, concentration(Coenzyme A) 5e-05 M, IC50(Pyridine 2,5-dicarboxylate) 0.004 M, concentration(NAD+) 0.0025 M, concentration(2-Oxoglutarate) 2e-05 M
  - forward direction; inhibited by Malonate; IC50(Malonate) 0.0008 M, concentration(Coenzyme A) 5e-05 M, concentration(Enzyme) 0.002 to 0.02 mg/ml, concentration(NAD+) 0.0025 M, concentration(2-Oxoglutarate) 2e-05 M
  - forward direction; inhibited by N-Oxaloglycine; concentration(NAD+) 0.0025 M, IC50(N-Oxaloglycine) 0.0011 M, concentration(2-Oxoglutarate) 0.0002 M, concentration(Enzyme) 0.002 to 0.02 mg/ml, concentration(Coenzyme A) 5e-05 M
  - forward direction; inhibited by Glutarate; concentration(Enzyme) 0.002 to 0.02 mg/ml, IC50(Glutarate) 0.009 M, concentration(2-Oxoglutarate) 0.0002 M, concentration(Coenzyme A) 5e-05 M, concentration(NAD+) 0.0025 M
  - forward direction; inhibited by Succinate; concentration(Coenzyme A) 5e-05 M, concentration(Enzyme) 0.002 to 0.02 mg/ml, concentration(2-Oxoglutarate) 0.0002 M, IC50(Succinate) 0.005 M, concentration(NAD+) 0.0025 M
  - forward direction; inhibited by Maleate; concentration(NAD+) 0.0025 M, concentration(Enzyme) 0.002 to 0.02 mg/ml, concentration(Coenzyme A) 5e-05 M, IC50(Maleate) 0.0016 M, concentration(2-Oxoglutarate) 0.0002 M
Azotobacter vinelandii: dihydrolipoyl dehydrogenase (EC 1.2.4.2 2.3.1.61 1.8.1.4), sucA (P20707), sucB (P20708), P18925, sucB (P20708). Source: Kinetic properties of the 2-oxoglutarate dehydrogenase complex from Azotobacter vinelandii. Evidence for the formation of a precatalytic complex with 2-oxoglutarate (PMID 10848975).
  - forward direction; inhibited by N-Oxaloglycine; concentration(Enzyme) 0.002 to 0.02 mg/ml, concentration(Coenzyme A) 5e-05 M, concentration(2-Oxoglutarate) 2e-05 M, concentration(NAD+) 0.0025 M, IC50(N-Oxaloglycine) 0.0004 M
  - forward direction; inhibited by 4-Methylthio-2-oxobutanoate; concentration(Coenzyme A) 5e-05 M, concentration(Enzyme) 0.002 to 0.02 mg/ml, IC50(4-Methylthio-2-oxobutanoate) 0.011 M, concentration(NAD+) 0.0025 M, concentration(2-Oxoglutarate) 2e-05 M
  - forward direction; inhibited by 2-Oxobutyrate; concentration(Enzyme) 0.002 to 0.02 mg/ml, concentration(2-Oxoglutarate) 2e-05 M, IC50(2-Oxobutyrate) 0.075 M, concentration(NAD+) 0.0025 M, concentration(Coenzyme A) 5e-05 M
  - forward direction; inhibited by Maleate; IC50(Maleate) 0.0003 M, concentration(NAD+) 0.0025 M, concentration(2-Oxoglutarate) 2e-05 M, concentration(Coenzyme A) 5e-05 M, concentration(Enzyme) 0.002 to 0.02 mg/ml
  - forward direction; inhibited by Fumarate; concentration(Enzyme) 0.002 to 0.02 mg/ml, concentration(Coenzyme A) 5e-05 M, concentration(NAD+) 0.0025 M, IC50(Fumarate) 0.007 M, concentration(2-Oxoglutarate) 2e-05 M
  - forward direction; inhibited by Oxaloacetate; concentration(Coenzyme A) 5e-05 M, concentration(NAD+) 0.0025 M, concentration(2-Oxoglutarate) 0.0002 M, IC50(Oxaloacetate) 0.0009 M, concentration(Enzyme) 0.002 to 0.02 mg/ml
  - forward direction; inhibited by Malonate; concentration(2-Oxoglutarate) 0.0002 M, concentration(Coenzyme A) 5e-05 M, concentration(NAD+) 0.0025 M, concentration(Enzyme) 0.002 to 0.02 mg/ml, IC50(Malonate) 0.0026 M
Columba sp.: dihydrolipoyl dehydrogenase (EC 1.2.4.2 2.3.1.61 1.8.1.4). Source: A comparative study of the regulation of Ca2+ of the activities of the 2-oxoglutarate dehydrogenase complex and NAD+-isocitrate dehydrogenase from a variety of sources (PMID 7032511).
  - forward direction; tissue heart; rate law Michaelis-Menten; pH 7, 30 °C; Km(2-Oxoglutarate) 0.001108 ± 9.8e-05 M, Hill coefficient(2-Oxoglutarate) 1, Vmax 1.883e-06 ± 1e-07 mol s^-1 g^-1
  - forward direction; tissue heart; activated by Ca2+; rate law Michaelis-Menten; pH 7, 30 °C; concentration(Ca2+) 3e-05 M, Km(2-Oxoglutarate) 5.04e-05 ± 3.6e-06 M, Hill coefficient(2-Oxoglutarate) 1
  - forward direction; tissue heart; activated by Ca2+; rate law Activation; pH 7, 30 °C; Activation constant(Ca2+) 6.3e-07 ± 6e-08 M
Corynebacterium glutamicum: dihydrolipoyl dehydrogenase (EC 1.2.4.2 2.3.1.61 1.8.1.4).
  - forward direction; rate law Michaelis-Menten; recombinant; pH 7.7; concentration(2-Oxoglutarate) 0 to 0.0015 M, Km(2-Oxoglutarate) 0.00013 M, concentration(Mg2+) 0.01 M, concentration(Thiamine diphosphate) 0.0009 M, concentration(NAD+) 0.002 M, Vmax/Km(2-Oxoglutarate) 0.01747 l g^-1 s^-1, concentration(Coenzyme A) 0.0002 M, Vmax 2.233e-06 mol s^-1 g^-1
Escherichia coli: dihydrolipoyl dehydrogenase (EC 1.2.4.2 2.3.1.61 1.8.1.4), sucA (P0AFG3), sucB (P0AFG6), lpdA (P0A9P0). Source: Evidence for the identity and some comparative properties of alpha-ketoglutarate and 2-keto-4-hydroxyglutarate dehydrogenase activity (PMID 6985904).
  - forward direction; pH 7.4, 25 °C; concentration(2-Oxoglutarate) 5e-05 to 0.0004 M, concentration(Coenzyme A) 5e-05 M, concentration(NAD+) 0.000333 M, Km(2-Oxoglutarate) 0.0001 M, concentration(unknown compound) 0.004 mg/ml
  - forward direction; inhibited by Glyoxylate; rate law Noncompetitive inhibition; pH 7.4, 25 °C; concentration(Glyoxylate) 0 to 0.002 M, Ki(Glyoxylate) 0.0017 M, concentration(2-Oxoglutarate) 5e-05 to 0.0004 M, concentration(NAD+) 0.000333 M, concentration(Coenzyme A) 5e-05 M, concentration(unknown compound) 0.004 mg/ml
Escherichia coli: dihydrolipoyl dehydrogenase (EC 1.2.4.2 2.3.1.61 1.8.1.4), sucA (P0AFG3), sucB (P0AFG6), lpdA (P0A9P0). Source: A comparative study of the regulation of Ca2+ of the activities of the 2-oxoglutarate dehydrogenase complex and NAD+-isocitrate dehydrogenase from a variety of sources (PMID 7032511).
  - forward direction; rate law Michaelis-Menten; pH 7, 30 °C; Km(2-Oxoglutarate) 9.2e-06 ± 1.4e-06 M, Vmax 3.633e-06 ± 1.167e-07 mol s^-1 g^-1, Hill coefficient(2-Oxoglutarate) 1
  - forward direction; activated by Ca2+; rate law Michaelis-Menten; pH 7, 30 °C; Km(2-Oxoglutarate) 1.05e-05 ± 1.4e-06 M, Hill coefficient(2-Oxoglutarate) 1.7 to 2.5, concentration(Ca2+) 3e-05 M
Fasciola hepatica: dihydrolipoyl dehydrogenase (EC 1.2.4.2 2.3.1.61 1.8.1.4). Source: Characterization of the alpha-ketoglutarate dehydrogenase complex from Fasciola hepatica: potential implications for the role of calcium in the regulation of helminth mitochondrial metabolism (PMID 8898339).
  - forward direction; cofactor Thiamine diphosphate; rate law Michaelis-Menten; pH 7.4; Km(2-Oxoglutarate) 4.64e-05 ± 6.9e-06 M, concentration(Thiamine diphosphate) 0.0001 M, concentration(Coenzyme A) 0.0001 M, concentration(NAD+) 0.0002 M
  - forward direction; cofactor Thiamine diphosphate; rate law Michaelis-Menten; pH 7.4; concentration(Thiamine diphosphate) 0.0001 M, Km(2-Oxoglutarate) 3.3e-05 to 3.7e-05 M, concentration(NAD+) 0.0002 M, concentration(Ca2+) 0.0001 M, concentration(Coenzyme A) 0.0001 M
  - forward direction; cofactor Thiamine diphosphate; rate law Michaelis-Menten; pH 7.4; Km(2-Oxoglutarate) 3.33e-05 to 4.9e-05 M, concentration(EGTA) 0.002 M, concentration(NAD+) 0.0002 M, concentration(Thiamine diphosphate) 0.0001 M, concentration(Coenzyme A) 0.0001 M
  - forward direction; cofactor Thiamine diphosphate; rate law Michaelis-Menten; pH 7.4; Km(2-Oxoglutarate) 4.05e-05 to 4.35e-05 M, concentration(EGTA) 0.002 M, concentration(NAD+) 0.0002 M, concentration(Thiamine diphosphate) 0.0001 M, concentration(Coenzyme A) 0.0001 M, concentration(Ca2+) 0.002 M
  - forward direction; cofactor Thiamine diphosphate; rate law Michaelis-Menten; pH 7.4; concentration(Thiamine diphosphate) 0.0001 M, concentration(2-Oxoglutarate) 0.004 M, concentration(Coenzyme A) 0.0001 M, Km(NAD+) 4.29e-05 ± 3e-06 M
  - forward direction; cofactor Thiamine diphosphate; rate law Michaelis-Menten; pH 7.4; concentration(2-Oxoglutarate) 0.004 M, concentration(Thiamine diphosphate) 0.0001 M, Km(Coenzyme A) 3.74e-05 ± 4.7e-06 M, concentration(NAD+) 0.0002 M
  - forward direction; cofactor Thiamine diphosphate; rate law Product inhibition; pH 7.4; Ki(NADH) 7.06e-05 M, concentration(NAD+) 0.0002 M, concentration(Thiamine diphosphate) 0.0001 M, concentration(Coenzyme A) 0.0001 M, concentration(2-Oxoglutarate) 0.004 M
  - forward direction; cofactor Thiamine diphosphate; rate law Michaelis-Menten; pH 7.5; concentration(Thiamine diphosphate) 0.0001 M, concentration(Coenzyme A) 0.0001 M, concentration(NAD+) 0.0002 M, Km(2-Oxoglutarate) 4.81e-05 ± 5.1e-06 M
  - forward direction; cofactor Thiamine diphosphate; rate law Michaelis-Menten; pH 6.5; concentration(NAD+) 0.0002 M, concentration(Thiamine diphosphate) 0.0001 M, concentration(Coenzyme A) 0.0001 M, Km(2-Oxoglutarate) 1.98e-05 ± 6.5e-06 M
Homo sapiens: dihydrolipoyl dehydrogenase (EC 1.2.4.2 2.3.1.61 1.8.1.4).
  - forward direction; rate law Michaelis-Menten; pH 7.5, 30 °C; Km(2-Oxoglutarate) 3e-05 M, Km(2-Oxoglutarate) 0.00012 M, concentration(2-Oxoglutarate) 0 to 2e-05 M, concentration(Thiamine diphosphate) 0.0002 M
  - forward direction; rate law Competitive product inhibition; pH 7.5, 30 °C; concentration(Succinyl-CoA) 0 to 0.0001 M, concentration(Thiamine diphosphate) 0.0002 M, Ki(Succinyl-CoA) 8.1e-05 M, concentration(Coenzyme A) 0 to 1e-06 M
  - forward direction; rate law Mixed product inhibition; pH 7.5, 30 °C; concentration(NADH) 0 to 5e-05 M, concentration(NAD+) 0 to 2e-05 M, concentration(Thiamine diphosphate) 0.0002 M, Ki(NADH) 2.5e-05 M
  - forward direction; rate law Michaelis-Menten; pH 7.5, 30 °C; Km(Coenzyme A) 2.5e-06 M, concentration(Thiamine diphosphate) 0.0002 M, concentration(Coenzyme A) 1e-06 to 1e-05 M
  - forward direction; rate law Michaelis-Menten; pH 7.5, 30 °C; concentration(ADP) 0.001 M, concentration(2-Oxoglutarate) 0 to 2e-05 M, Km(2-Oxoglutarate) 6e-05 M, concentration(Thiamine diphosphate) 0.0002 M, Km(2-Oxoglutarate) 1.5e-05 M
  - forward direction; rate law Michaelis-Menten; pH 7.5, 30 °C; concentration(NAD+) 2e-05 to 0.0002 M, Km(NAD+) 0.00017 M, concentration(Thiamine diphosphate) 0.0002 M
Homo sapiens: dihydrolipoyl dehydrogenase (EC 1.2.4.2 2.3.1.61 1.8.1.4), OGDH (Q02218), DLST (P36957), DLD (P09622). Source: Ca(2+) modulates respiratory and steroidogenic activities of human term placental mitochondria (PMID 12176063).
  - forward direction; tissue placenta; rate law Hill Cooperativity; 22 °C; Vmax 1.4e-06 ± 6.167e-07 mol s^-1 g^-1, Hill coefficient(2-Oxoglutarate) 1.2 ± 0.1, concentration(2-Oxoglutarate) 0 to 0.005 M, S_half(2-Oxoglutarate) 0.00093 ± 0.00047 M
  - forward direction; tissue placenta; activated by Ca2+; 22 °C; concentration(Ca2+) 0 to 1.2e-06 M, Km(Ca2+) 2e-07 ± 1e-07 M, Vmax 5.833e-07 ± 2.833e-07 mol s^-1 g^-1
Homo sapiens: dihydrolipoyl dehydrogenase (EC 1.2.4.2 2.3.1.61 1.8.1.4), OGDH (Q02218), DLST (P36957), DLD (P09622). Source: Inhibition by the branched-chain 2-oxo acids of the 2-oxoglutarate dehydrogenase complex in developing rat and human brain (PMID 4462577).
  - forward direction; tissue brain; pH 7.4, 37 °C; concentration(Coenzyme A) 0.0002 M, concentration(NAD+) 0.002 M, concentration(unknown compound) 0.3 mg/ml, Km(2-Oxoglutarate) 8.3e-05 M
  - forward direction; tissue brain; inhibited by 2-Oxoleucine; rate law Competitive inhibition; pH 7.4, 37 °C; concentration(NAD+) 0.002 M, concentration(Coenzyme A) 0.0002 M, Ki(2-Oxoleucine) 0.0045 M, concentration(unknown compound) 0.3 mg/ml
  - forward direction; tissue brain; inhibited by alpha-Ketovaline; rate law Competitive inhibition; pH 7.4, 37 °C; concentration(Coenzyme A) 0.0002 M, concentration(unknown compound) 0.3 mg/ml, Ki(alpha-Ketovaline) 0.0014 M, concentration(NAD+) 0.002 M
Homo sapiens: dihydrolipoyl dehydrogenase (EC 1.2.4.2 2.3.1.61 1.8.1.4), OGDH (Q02218), DLST (P36957), DLD (P09622). Source: A comparative study of the regulation of Ca2+ of the activities of the 2-oxoglutarate dehydrogenase complex and NAD+-isocitrate dehydrogenase from a variety of sources (PMID 7032511).
  - forward direction; tissue heart; rate law Michaelis-Menten; pH 7, 30 °C; Km(2-Oxoglutarate) 0.001308 ± 9.3e-05 M, Vmax 2.525e-08 ± 1.383e-09 mol s^-1 g^-1, Hill coefficient(2-Oxoglutarate) 1
  - forward direction; tissue heart; activated by Ca2+; rate law Michaelis-Menten; pH 7, 30 °C; Hill coefficient(2-Oxoglutarate) 1, Km(2-Oxoglutarate) 6.48e-05 ± 2.7e-06 M, concentration(Ca2+) 3e-05 M
  - forward direction; tissue heart; activated by Ca2+; rate law Activation; pH 7, 30 °C; Activation constant(Ca2+) 1.07e-06 ± 7e-08 M
Homo sapiens: dihydrolipoyl dehydrogenase (EC 1.2.4.4 2.3.1.168 1.8.1.4).
  - forward direction; rate law Michaelis-Menten; pH 7.2, 37 °C; concentration(NAD+) 0.001 M, Km(2-Oxoglutarate) 0.0029 M, Km(Coenzyme A) 2.5e-05 M, concentration(Thiamine diphosphate) 0.0002 M, Vmax 1.333e-06 mol s^-1 g^-1, concentration(Coenzyme A) 0.0002 M, Vmax/Km(2-Oxoglutarate) 0.0005 l g^-1 s^-1, Km(NAD+) 4.7e-05 M
Lucilia sericata: dihydrolipoyl dehydrogenase (EC 1.2.4.2 2.3.1.61 1.8.1.4). Source: A comparative study of the regulation of Ca2+ of the activities of the 2-oxoglutarate dehydrogenase complex and NAD+-isocitrate dehydrogenase from a variety of sources (PMID 7032511).
  - forward direction; tissue flight muscle; rate law Michaelis-Menten; pH 7, 30 °C; Hill coefficient(2-Oxoglutarate) 1, Km(2-Oxoglutarate) 2.57e-05 ± 3.7e-06 M, Vmax 4.9e-06 ± 1.333e-07 mol s^-1 g^-1
  - forward direction; tissue flight muscle; activated by Ca2+; rate law Michaelis-Menten; pH 7, 30 °C; Hill coefficient(2-Oxoglutarate) 1, Km(2-Oxoglutarate) 2.79e-05 ± 2.3e-06 M, concentration(Ca2+) 3e-05 M
Oncorhynchus mykiss: dihydrolipoyl dehydrogenase (EC 1.2.4.2 2.3.1.61 1.8.1.4). Source: A comparative study of the regulation of Ca2+ of the activities of the 2-oxoglutarate dehydrogenase complex and NAD+-isocitrate dehydrogenase from a variety of sources (PMID 7032511).
  - forward direction; tissue heart; activated by Ca2+; rate law Activation; pH 7, 30 °C; Activation constant(Ca2+) 4.95e-06 ± 7e-07 M
  - forward direction; tissue heart; rate law Michaelis-Menten; pH 7, 30 °C; Hill coefficient(2-Oxoglutarate) 1, Km(2-Oxoglutarate) 0.000733 ± 7.7e-05 M, Vmax 2.05e-06 ± 1.667e-07 mol s^-1 g^-1
  - forward direction; tissue heart; activated by Ca2+; rate law Michaelis-Menten; pH 7, 30 °C; Km(2-Oxoglutarate) 0.000196 ± 2e-05 M, Hill coefficient(2-Oxoglutarate) 1, concentration(Ca2+) 3e-05 M
Rattus norvegicus: dihydrolipoyl dehydrogenase (EC 1.2.4.2 2.3.1.61 1.8.1.4).
  - forward direction; pH 7.2, 28 °C; Vmax 5.317e-21 mol s^-1 g^-1, Km(2-Oxoglutarate) 0.00012 M
  - forward direction; rate law Inhibition; pH 7.2, 28 °C; Vmax 5.317e-21 mol s^-1 g^-1, Km(2-Oxoglutarate) 0.00125 M, concentration(Malate) 0.005 M, Ki(Malate) 0.0005 M
Rattus norvegicus: dihydrolipoyl dehydrogenase (EC 1.2.4.2 2.3.1.61 1.8.1.4), Ogdh (Q5XI78), Dlst (Q01205), Dld (Q6P6R2). Source: Inhibition by the branched-chain 2-oxo acids of the 2-oxoglutarate dehydrogenase complex in developing rat and human brain (PMID 4462577).
  - forward direction; tissue brain; pH 7.4, 37 °C; Km(2-Oxoglutarate) 0.00015 M
  - forward direction; tissue brain; pH 7.4, 37 °C; concentration(NAD+) 0.002 M, concentration(Coenzyme A) 0.0002 M, concentration(unknown compound) 0.3 mg/ml, Km(2-Oxoglutarate) 0.0001 M
  - forward direction; tissue brain; inhibited by 2-Oxoleucine; rate law Competitive inhibition; pH 7.4, 37 °C; Ki(2-Oxoleucine) 0.0038 M, concentration(Coenzyme A) 0.0002 M, concentration(NAD+) 0.002 M, concentration(unknown compound) 0.3 mg/ml
  - forward direction; tissue brain; inhibited by 3-Methyl-2-oxopentanoate; rate law Competitive inhibition; pH 7.4, 37 °C; concentration(Coenzyme A) 0.0002 M, concentration(unknown compound) 0.3 mg/ml, concentration(NAD+) 0.002 M, Ki(3-Methyl-2-oxopentanoate) 0.0013 M
  - forward direction; tissue brain; inhibited by alpha-Ketovaline; rate law Competitive inhibition; pH 7.4, 37 °C; Ki(alpha-Ketovaline) 0.0014 M, concentration(NAD+) 0.002 M, concentration(unknown compound) 0.3 mg/ml, concentration(Coenzyme A) 0.0002 M
Rattus norvegicus: dihydrolipoyl dehydrogenase (EC 1.2.4.2 2.3.1.61 1.8.1.4), Ogdh (Q5XI78), Dlst (Q01205), Dld (Q6P6R2). Source: A comparative study of the regulation of Ca2+ of the activities of the 2-oxoglutarate dehydrogenase complex and NAD+-isocitrate dehydrogenase from a variety of sources (PMID 7032511).
  - forward direction; tissue heart; rate law Michaelis-Menten; pH 7, 30 °C; Vmax 2.083e-06 ± 6.667e-08 mol s^-1 g^-1, Hill coefficient(2-Oxoglutarate) 1, Km(2-Oxoglutarate) 0.001741 ± 8.8e-05 M
  - forward direction; tissue heart; activated by Ca2+; rate law Michaelis-Menten; pH 7, 30 °C; Km(2-Oxoglutarate) 9.56e-05 ± 4.4e-06 M, concentration(Ca2+) 3e-05 M, Hill coefficient(2-Oxoglutarate) 1
  - forward direction; tissue heart; activated by Ca2+; rate law Activation; pH 7, 30 °C; Activation constant(Ca2+) 9.5e-07 ± 5e-08 M
Rattus norvegicus: dihydrolipoyl dehydrogenase (EC 1.2.4.4 2.3.1.168 1.8.1.4), Bckdha (P11960), Bckdhb (P35738), Dbt (Q99PU6), Dld (Q6P6R2), Bckdha (P11960). Source: Purification, resolution, and reconstitution of rat liver branched-chain alpha-keto acid dehydrogenase complex (PMID 3571202).
  - forward direction; tissue liver; cofactor Thiamine diphosphate; rate law Michaelis-Menten; pH 7.2, 37 °C; concentration(unknown compound) 0.0038 mg/ml, concentration(Thiamine diphosphate) 0.0002 M, concentration(unknown compound) 0.0012 mg/ml, concentration(unknown compound) 8.334e-05 katal l^-1, concentration(NAD+) 0.001 M, Vmax 5e-06 katal g^-1, Km(2-Oxoglutarate) 0.0025 M, concentration(Coenzyme A) 0.0002 M

Reaction: NAD+ + Coenzyme A + 2-Oxoglutarate <-> NADH + H+ + CO2 + Succinyl-CoA (SABIO-RK)